Steroidogenesis pathway
Persistent androgen receptor addiction in castration-resistant prostate cancer. Michael T. Schweizer, et al. J Hematol Oncol. 2015;8:128. PMC4644296, F2

Steroidogenesis pathway. Enzymes shown to be upregulated in a castration-resistant state are highlighted red. M mineralocorticoid biosynthesis pathway, G glucocorticoid biosynthesis pathway, A androgen biosynthesis pathway

Text mining of the figure suggests these Homo sapiens genes: CYP17A1, AKR1C3, AKR1C2
